# NEK6 (NIMA (never in mitosis gene a)-related expressed kinase 6)

Organism: Mus musculus
Source: Phospho.ELM

Substrates and sites (1):
- Rps6kb1 (ribosomal protein S6 kinase B1): S53 ELEEGGQLNESMDHGGVEPYE; S394 SKFTRQTPVDSPDDSTLSESA; S398 RQTPVDSPDDSTLSESANQVF; S403 DSPDDSTLSESANQVFLGFTY; T412 ESANQVFLGFTYVAPSVLESV; PMID 12023960, 11516946
